Transcriptome Analysis of Chloris virgata, Which Shows the Fastest Germination and Growth in the Major Mongolian Grassland Plant
Transcriptome Analysis of Chloris virgata, Which Shows the Fastest Germination and Growth in the Major Mongolian Grassland Plant. Byambajav Bolortuya, et al. Front Plant Sci. 2021;12:684987. PMC8275185, F5

Gibberellin signaling and biosynthesis pathway following Chloris virgata. (A) The possible GA signaling pathway in C. virgata. GID, gibberellin-insensitive dwarf; GAI, gibberellic acid insensitive; RGA, repressor of GA; RGL, RGA-like; SLY, sleepy. (B) GA biosynthesis pathway in C. virgata. GAs are products of diterpenoid pathway and their formation from GGDP to bioactive GAs such as GA4. CPS, ent-copalyl diphosphate synthase; GGDP, geranylgeranyl diphosphate; ent-CDP, ent-copalyl diphosphate; KS, ent-kaurene synthase; KO, ent-kaurene oxidase; KAO, ent-kaurenoic acid oxidase. The arrows indicate each steps.

Candidate Homo sapiens genes, from OCR of the figure and alias matching: RGL1, RGL2, RGL3
